UDP-N-acetyl-alpha-D-glucosaminuronate decarboxylase
KEGG ortholog K27853
Symbol: wcaG
EC: 4.1.1.128

Reactions catalysed
  UDP-N-acetyl-2-amino-2-deoxy-D-glucuronate <=> UDP-N-acetyl-alpha-D-xylosamine + CO2 (R13350)

Pathways
  O-Antigen nucleotide sugar biosynthesis (map00541)
  Metabolic pathways (map01100)
  Biosynthesis of nucleotide sugars (map01250)

Modules
  UDP-XylNAc biosynthesis, UDP-GlcNAc => UDP-XylNAc (M01005)
